Xylose metabolism in C
EMUlator: An Elementary Metabolite Unit (EMU) Based Isotope Simulator Enabled by Adjacency Matrix. Chao Wu, et al. Front Microbiol. 2019;10:922. PMC6503117, F7

Xylose metabolism in C. acetobutylicum. (A) Reaction network constructed for xylose metabolism. Complete reaction list is provided in . AC, acetate; ACE, acetone; AcP, Acetyl phosphate; BU, butyrate; BuOH, butanol; DHAP, dihydroxyacetone phosphate; E4P, erythrose-4-phosphate; EtOH, ethanol; F6P, fructose-6-phosphate; FBP, fructose-1,6-bisphosphate; G3P, 3-phosphoglycerate; GAP, glyceraldehyde-3-phosphate; PEP, phosphoenolpyruvate; Pyr, pyruvate; R5P, ribose-5-phosphate; Ru5P, ribulose-5-phosphate; S7P, sedoheptulose-7-phosphate; X5P, xylulose-5-phosphate; Xyl, xylose; PKT pathway, phosphoketolase pathway; PP pathway, pentose phosphate pathway; TCA cycle, tricarboxylic acid cycle. (B) Metabolic flux ratio through phosphoketolase at 5 g L−1 xylose. Flux ratios are relative to total xylose uptake rate, and values are presented as the mean of two replicates and 95% confidence intervals are provided in the parentheses.
